UMP biosynthesis via de novo pathway in Mus musculus (Mouse)

Class: Pyrimidine metabolism

Sub-pathway: (S)-dihydroorotate from bicarbonate
Step 1 of 3: Multifunctional protein CAD, gene Cad, UniProt B2RQC6, EC 6.3.5.5, 3.5.1.2, 6.3.4.16, 2.1.3.2, 3.5.2.3
  hydrogencarbonate + L-glutamine + 2 ATP + H2O = carbamoyl phosphate + L-glutamate + 2 ADP + phosphate + 2 H(+) [RHEA:18633]
  L-glutamine + H2O = L-glutamate + NH4(+) [RHEA:15889]
  hydrogencarbonate + NH4(+) + 2 ATP = carbamoyl phosphate + 2 ADP + phosphate + 2 H(+) [RHEA:18029]
  carbamoyl phosphate + L-aspartate = N-carbamoyl-L-aspartate + phosphate + H(+) [RHEA:20013]
  (S)-dihydroorotate + H2O = N-carbamoyl-L-aspartate + H(+) [RHEA:24296]
  Cofactors: Zn(2+), Mg(2+), Mn(2+)
  Regulation: Allosterically regulated and controlled by phosphorylation. 5-phosphoribose 1-diphosphate (PRPP) is an activator while UMP and UTP are inhibitors of the CPSase reaction (By similarity).
  Location: Cytoplasm. Nucleus
  Function: Multifunctional protein that encodes the first 3 enzymatic activities of the de novo pyrimidine pathway: carbamoylphosphate synthetase (CPSase; EC 6.3.5.5), aspartate transcarbamylase (ATCase; EC 2.1.3.2) and dihydroorotase (DHOase; EC 3.5.2.3). The CPSase-function is accomplished in 2 steps, by a glutamine-dependent amidotransferase activity (GATase) that binds and cleaves glutamine to produce ammonia, followed by an ammonium-dependent carbamoyl phosphate synthetase, which reacts with the ammonia, hydrogencarbonate and ATP to form carbamoyl phosphate. The endogenously produced carbamoyl phosphate is sequestered and channeled to the ATCase active site. ATCase then catalyzes the formation of carbamoyl-L-aspartate from L-aspartate and carbamoyl phosphate. In the last step, DHOase catalyzes the cyclization of carbamoyl aspartate to dihydroorotate.
Step 2 of 3: Multifunctional protein CAD, gene Cad, UniProt B2RQC6, EC 6.3.5.5, 3.5.1.2, 6.3.4.16, 2.1.3.2, 3.5.2.3
  hydrogencarbonate + L-glutamine + 2 ATP + H2O = carbamoyl phosphate + L-glutamate + 2 ADP + phosphate + 2 H(+) [RHEA:18633]
  L-glutamine + H2O = L-glutamate + NH4(+) [RHEA:15889]
  hydrogencarbonate + NH4(+) + 2 ATP = carbamoyl phosphate + 2 ADP + phosphate + 2 H(+) [RHEA:18029]
  carbamoyl phosphate + L-aspartate = N-carbamoyl-L-aspartate + phosphate + H(+) [RHEA:20013]
  (S)-dihydroorotate + H2O = N-carbamoyl-L-aspartate + H(+) [RHEA:24296]
  Cofactors: Zn(2+), Mg(2+), Mn(2+)
  Regulation: Allosterically regulated and controlled by phosphorylation. 5-phosphoribose 1-diphosphate (PRPP) is an activator while UMP and UTP are inhibitors of the CPSase reaction (By similarity).
  Location: Cytoplasm. Nucleus
  Function: Multifunctional protein that encodes the first 3 enzymatic activities of the de novo pyrimidine pathway: carbamoylphosphate synthetase (CPSase; EC 6.3.5.5), aspartate transcarbamylase (ATCase; EC 2.1.3.2) and dihydroorotase (DHOase; EC 3.5.2.3). The CPSase-function is accomplished in 2 steps, by a glutamine-dependent amidotransferase activity (GATase) that binds and cleaves glutamine to produce ammonia, followed by an ammonium-dependent carbamoyl phosphate synthetase, which reacts with the ammonia, hydrogencarbonate and ATP to form carbamoyl phosphate. The endogenously produced carbamoyl phosphate is sequestered and channeled to the ATCase active site. ATCase then catalyzes the formation of carbamoyl-L-aspartate from L-aspartate and carbamoyl phosphate. In the last step, DHOase catalyzes the cyclization of carbamoyl aspartate to dihydroorotate.
Step 3 of 3: Multifunctional protein CAD, gene Cad, UniProt B2RQC6, EC 6.3.5.5, 3.5.1.2, 6.3.4.16, 2.1.3.2, 3.5.2.3
  hydrogencarbonate + L-glutamine + 2 ATP + H2O = carbamoyl phosphate + L-glutamate + 2 ADP + phosphate + 2 H(+) [RHEA:18633]
  L-glutamine + H2O = L-glutamate + NH4(+) [RHEA:15889]
  hydrogencarbonate + NH4(+) + 2 ATP = carbamoyl phosphate + 2 ADP + phosphate + 2 H(+) [RHEA:18029]
  carbamoyl phosphate + L-aspartate = N-carbamoyl-L-aspartate + phosphate + H(+) [RHEA:20013]
  (S)-dihydroorotate + H2O = N-carbamoyl-L-aspartate + H(+) [RHEA:24296]
  Cofactors: Zn(2+), Mg(2+), Mn(2+)
  Regulation: Allosterically regulated and controlled by phosphorylation. 5-phosphoribose 1-diphosphate (PRPP) is an activator while UMP and UTP are inhibitors of the CPSase reaction (By similarity).
  Location: Cytoplasm. Nucleus
  Function: Multifunctional protein that encodes the first 3 enzymatic activities of the de novo pyrimidine pathway: carbamoylphosphate synthetase (CPSase; EC 6.3.5.5), aspartate transcarbamylase (ATCase; EC 2.1.3.2) and dihydroorotase (DHOase; EC 3.5.2.3). The CPSase-function is accomplished in 2 steps, by a glutamine-dependent amidotransferase activity (GATase) that binds and cleaves glutamine to produce ammonia, followed by an ammonium-dependent carbamoyl phosphate synthetase, which reacts with the ammonia, hydrogencarbonate and ATP to form carbamoyl phosphate. The endogenously produced carbamoyl phosphate is sequestered and channeled to the ATCase active site. ATCase then catalyzes the formation of carbamoyl-L-aspartate from L-aspartate and carbamoyl phosphate. In the last step, DHOase catalyzes the cyclization of carbamoyl aspartate to dihydroorotate.

Sub-pathway: orotate from (S)-dihydroorotate (quinone route)
Step 1 of 1: Dihydroorotate dehydrogenase (quinone), mitochondrial, gene Dhodh, UniProt O35435, EC 1.3.5.2
  (S)-dihydroorotate + a quinone => orotate + a quinol [RHEA:30187]
  ubiquinone-10 + (S)-dihydroorotate => ubiquinol-10 + orotate [RHEA:87711]
  Cofactors: FMN
  Location: Mitochondrion inner membrane; Single-pass membrane protein
  Function: Catalyzes the conversion of dihydroorotate to orotate with a quinone as electron acceptor, likely ubiquinone-10. Required for UMP biosynthesis via de novo pathway.

Sub-pathway: UMP from orotate
Step 1 of 2: Uridine 5'-monophosphate synthase, gene Umps, UniProt P13439, EC 2.4.2.10, 4.1.1.23
  orotate + 5-phospho-alpha-D-ribose 1-diphosphate => orotidine 5'-phosphate + diphosphate [RHEA:10380]
  orotidine 5'-phosphate + H(+) => UMP + CO2 [RHEA:11596]
  Function: Bifunctional enzyme catalyzing the last two steps of de novo pyrimidine biosynthesis, orotate phosphoribosyltransferase (OPRT), which converts orotate to orotidine-5'-monophosphate (OMP), and orotidine-5'-monophosphate decarboxylase (ODC), the terminal enzymatic reaction that decarboxylates OMP to uridine monophosphate (UMP).
  Evidence for the pathway: by similarity
Step 2 of 2: Uridine 5'-monophosphate synthase, gene Umps, UniProt P13439, EC 2.4.2.10, 4.1.1.23
  orotate + 5-phospho-alpha-D-ribose 1-diphosphate => orotidine 5'-phosphate + diphosphate [RHEA:10380]
  orotidine 5'-phosphate + H(+) => UMP + CO2 [RHEA:11596]
  Function: Bifunctional enzyme catalyzing the last two steps of de novo pyrimidine biosynthesis, orotate phosphoribosyltransferase (OPRT), which converts orotate to orotidine-5'-monophosphate (OMP), and orotidine-5'-monophosphate decarboxylase (ODC), the terminal enzymatic reaction that decarboxylates OMP to uridine monophosphate (UMP).
  Evidence for the pathway: by similarity
